RPL32P18 (Homo sapiens): relations recorded in Comparative Toxicogenomics Database

RPL32P18 is affected by chloropicrin [PMID 26352163].